Relations of Homo sapiens RNLS in HumanCyc, through Pathway Commons
These relations were computed from reaction records, so a cited paper may support only one of the underlying steps.

RNLS catalyses a step that precedes the step catalysed by CAT [PMID 10666617, 12872997, 25531177]; EPX [PMID 25531177]; GPX1 [PMID 5549561, 8204670, 25531177]; GPX2 [PMID 8428933, 25531177]; GPX3 [PMID 3619451, 3668526, 3693360, 9639555, 18936159, 19219623 and 2 more]; GPX5 [PMID 3619451, 3693360, 9639555, 18936159, 19219623, 21699903 and 1 more]; GPX6 [PMID 3619451, 3693360, 9639555, 18936159, 19219623, 21699903 and 1 more]; GPX7 [PMID 22157330, 25531177]; GPX8 [PMID 25531177]; LPO [PMID 265188, 348097, 352945, 396883, 3349029, 8120219 and 19 more]; PRDX1 [PMID 25531177]; PRDX2 [PMID 25531177]; PXDN [PMID 15951440, 19729652, 21699903, 22842973, 22976969, 24344311 and 2 more]; PXDNL [PMID 25531177]; TPO [PMID 67547, 1722671, 21699903, 25531177].
RNLS controls consumption of 2-hydro-beta-NAD(2-) [PMID 25531177]; 2-hydro-beta-NADP(4-) [PMID 25531177]; 6-hydro-beta-NAD(2-) [PMID 25531177]; 6-hydro-beta-NADP(4-) [PMID 25531177].
RNLS controls production of hydrogen peroxide [PMID 21699903, 25531177].